Pathway figure: Perspective: Moving Toward Desirable Linoleic Acid Content in Infant Formula
Paper: Perspective: Moving Toward Desirable Linoleic Acid Content in Infant Formula. Susan E Carlson, et al. Adv Nutr. 2021 Nov;12(6):2085-2098. PMC8634410, F2
Candidate Homo sapiens genes, from OCR of the figure and alias matching: GLA, NAT8, TIMP1, ABCC6, FOXC1, PAK3, ADRA1A, ADRA1B, ADRA1D, ADRA2A, ADRA2B, ADRA2C

Caption: Metabolic pathways and interconversions of PUFAs. Adapted from Gibson et al. () with permission from Elsevier. Not shown are the metabolic steps required for activation of FAs to enter the pathways, and the steps required to accept synthetic products from the pathway. Abbreviations: AdrA, adrenic acid; ALA, α-linolenic acid; ARA, arachidonic acid; β-oxy, β-oxydation; DGLA, di-homo-γ-linolenic acid; desat, desaturase; DPA3, docosapentaenoic acid n–3; DPA6, docosapentaenoic acid n–6; elong, elongase; GLA, γ-linolenic acid; LA, linoleic acid; SDA, stearidonic acid.
